(deoxyribonucleotide)n:5'-phospho-(deoxyribonucleotide)m ligase (GTP)
KEGG reaction R10823

Equation:
GTP + DNA(n) + 5'-Phospho-DNA(m) <=> GMP + Diphosphate + DNA(n+m)

Compounds:
* Diphosphate (C00013, H4P2O7)
* DNA (C00039, C10H17O8PR2(C5H8O5PR)n)
* GTP (C00044, C10H16N5O14P3)
* GMP (C00144, C10H14N5O8P)
* 5'-Phospho-DNA (C02128, C10H18O11P2R2(C5H8O5PR)n)

Substrate-product pairs:
* DNA / 5'-Phospho-DNA (RC00005)

Enzymes:
* DNA ligase (ATP, ADP or GTP) (EC 6.5.1.7)

Orthologs:
* DNA ligase 1 (LIG1, K10747): human LIG1; budding yeast CDC9; Arabidopsis LIG1, AT1G49250
